Linker for activation of T-cells family member 1 (gene LAT, UniProt O43561, HMDBP07770, locus 16p11.2); also called 36 kDa phospho-tyrosine adapter protein, p36-38, pp36

Organism: Homo sapiens
Location: Cell membrane; Single-pass type III membrane protein
General function: Involved in signal transduction
Specific function: Required for TCR (T-cell antigen receptor)- and pre-TCR- mediated signaling, both in mature T-cells and during their development. Involved in FCGR3 (low affinity immunoglobulin gamma Fc region receptor III)-mediated signaling in natural killer cells and FCER1 (high affinity immunoglobulin epsilon receptor)-mediated signaling in mast cells. Couples activation of these receptors and their associated kinases with distal intracellular events such as mobilization of intracellular calcium stores, PKC activation, MAPK activation or cytoskeletal reorganization through the recruitment of PLCG1, GRB2, GRAP2, and other signaling molecules

Pathways
Fc Epsilon Receptor I Signaling in Mast Cells (SMP00358)

Associated metabolites
Calcium

Gene Ontology
Component: cell part; membrane
Process: biological regulation; regulation of biological process; regulation of cellular process; signal transduction

References
PMID 15489334, PMID 19690332, PMID 18088087, PMID 9489702, PMID 10488157, PMID 9529333, PMID 9729044, PMID 10072481, PMID 10811803, PMID 10781611, PMID 10942756, PMID 11368773, PMID 14696041, PMID 16160011